LexA regulon
Pseudomonas aeruginosa PAO1, CollecTF

Regulator gene: P37452, LexA repressor

Repressed targets (15):
Operon PA3008 to PA3007
  - PA3008, cell division inhibitor SulA: site CTGGATAAAAACACAG at NC_002516.2:3367878-3367893, Consensus search, DNA-array expression analysis, PMID 17015649
  - lexA (PA3007), LexA repressor: site CACTGGATAAAAACACAGAG at NC_002516.2:3367876-3367895, EMSA, qRT-PCR [RNA], PMID 15458417; site CACTGTATATAATCCCAGTC at NC_002516.2:3367857-3367876, EMSA, qRT-PCR [RNA], PMID 15458417
Operon PA3414 to PA3413
  - PA3414, hypothetical protein: site CTGTATGGATAACCAG at NC_002516.2:3819950-3819965, Consensus search, DNA-array expression analysis, PMID 17015649
  - PA3413, hypothetical protein
- recN (PA4763), DNA repair protein RecN: site CTGTATAAATAACCAG at NC_002516.2:5349889-5349904, Consensus search, DNA-array expression analysis, PMID 17015649
- PA2288, hypothetical protein: site CTGTATGAATGTACAG at NC_002516.2:2516350-2516365, Consensus search, DNA-array expression analysis, PMID 17015649
Operon PA3616 to PA3617
  - PA3616, recombination regulator RecX: site CTGTCTACTTATACAG at NC_002516.2:4052648-4052663, Consensus search, DNA-array expression analysis, PMID 17015649
  - recA (PA3617), recombinase A
Operon PA1045 to PA1044
  - PA1045, ATP-dependent DNA helicase DinG: site CTGGATAAATTTTCAG at NC_002516.2:1129382-1129397, Consensus search, DNA-array expression analysis, PMID 17015649
  - PA1044, hypothetical protein: site CTGGATAAATTTTCAG at NC_002516.2:1129382-1129397, Consensus search, DNA-array expression analysis, PMID 17015649
- PA0069, hypothetical protein: site CTGTATCCATATACAG at NC_002516.2:81080-81095, Consensus search, DNA-array expression analysis, PMID 17015649
- PA0922, hypothetical protein: site CTGTATATTCGTACAG at NC_002516.2:1007601-1007616, Consensus search, DNA-array expression analysis, PMID 17015649
Operon PA0669 to PA0671
  - PA0669, error-prone DNA polymerase: site CTGTATTTACATACAG at NC_002516.2:732790-732805, Consensus search, DNA-array expression analysis, PMID 17015649
  - PA0670, hypothetical protein
  - PA0671, hypothetical protein
